L-threonine degradation via oxydo-reductase pathway in Citrobacter koseri (strain ATCC BAA-895 / CDC 4225-83 / SGSC4696)

Class: Amino-acid degradation

Sub-pathway: glycine from L-threonine
Step 1 of 2: L-threonine 3-dehydrogenase, gene tdh (CKO_05076), UniProt A8ARK6, EC 1.1.1.103
  L-threonine + NAD(+) = (2S)-2-amino-3-oxobutanoate + NADH + H(+) [RHEA:13161]
  Cofactors: Zn(2+)
  Location: Cytoplasm
  Function: Catalyzes the NAD(+)-dependent oxidation of L-threonine to 2-amino-3-ketobutyrate.
  Evidence for the pathway: by sequence model
